MNXR205624: reaction in the MetaNetX namespace

Reaction: UDP + 1,2-D-Glucosyl-5-D-(Galactosyloxy)-L-Lysine-Procollagen + H(+) = UDP-alpha-D-glucose + 5-(D-Galactosyloxy)-L-Lysine-Procollagen
Mass and charge balanced.
Compounds:
- UDP (MNXM1102128; chebi:58223), C9H11N2O12P2, charge -3, SMILES O=C1C=CN([C@@H]2O[C@H](COP(=O)([O-])OP(=O)([O-])[O-])[C@@H](O)[C@H]2O)C(=O)N1
- 1,2-D-Glucosyl-5-D-(Galactosyloxy)-L-Lysine-Procollagen (MNXM1563732; vmhM:M00232), C19H33N3O13*2, charge 0, SMILES [*]NC(=O)[C@H](CC[C@H](CN)O[C@@H]1O[C@H](CO)[C@H](O)[C@H](O)[C@H]1O[C@H]1O[C@H](CO)[C@@H](O)[C@H](O)[C@H]1O)NC([*])=O
- H(+) (MNXM1; mnx:PROTON), H, charge 1, SMILES [H+]
- UDP-alpha-D-glucose (MNXM1364019; chebi:58885), C15H22N2O17P2, charge -2, SMILES O=C1C=CN([C@@H]2O[C@H](COP(=O)([O-])OP(=O)([O-])O[C@H]3O[C@H](CO)[C@@H](O)[C@H](O)[C@H]3O)[C@@H](O)[C@H]2O)C(=O)N1
- 5-(D-Galactosyloxy)-L-Lysine-Procollagen (MNXM1563746; vmhM:M01036), C13H23N3O8*2, charge 0, SMILES [*]NC(=O)[C@H](CC[C@H](CN)O[C@@H]1O[C@H](CO)[C@H](O)[C@H](O)[C@H]1O)NC([*])=O

The same reaction in each source database:
- VMH HMR_6985: UDPglucose + 5-(D-Galactosyloxy)-L-Lysine-Procollagen => h + UDP + 1,2-D-Glucosyl-5-D-(Galactosyloxy)-L-Lysine-Procollagen
